EC 4.6.1.18: pancreatic ribonuclease

Other names: pancreatic RNase; ribonuclease I; RNase; RNase A; RNase I
Class: Lyases (EC 4.-.-.-) > Phosphorus-oxygen lyases (EC 4.6.-.-) > Phosphorus-oxygen lyases (EC 4.6.1.-)
Reaction catalysed:
- an [RNA] containing cytidine + H2O = an [RNA]-3'-cytidine-3'-phosphate + a 5'-hydroxy-ribonucleotide-3'-[RNA]
- an [RNA] containing uridine + H2O = an [RNA]-3'-uridine-3'-phosphate + a 5'-hydroxy-ribonucleotide-3'-[RNA]
Comments:
- Specifically cleaves at the 3'-side of pyrimidine (uracil or cytosine) phosphate bonds in RNA.
- The reaction takes place in two steps, with the 2',3'-cyclic phosphodiester intermediates released from the enzyme at the completion of the first step.
- Hydrolysis of these cyclic compounds occurs at a much slower rate through a reversal of the first step, in which the -OH group of water substitutes for the 2'-OH group of the ribose used in the first step, and does not take place until essentially all the susceptible 3',5'-phosphodiester bonds have been cyclised.
- The enzyme can act as an endo- or exo ribonuclease.
- Formerly EC 2.7.7.16, EC 3.1.4.22 and EC 3.1.27.5.

Swiss-Prot proteins (112 in 88 organisms):
- Abrothrix jelskii (Jelski's altiplano mouse) (Akodon jelskii): RNASE1 (Q9WUR3)
- Acomys cahirinus (Cairo spiny mouse): RNASE1 (Q9WTT5)
- Aepyceros melampus (Impala): RNASE1 (P07847)
- Alces alces alces (European moose) (Elk): RNASE1 (P00667)
- Antilocapra americana (Pronghorn): RNASE1 (P00668)
- Aotus trivirgatus (Three-striped night monkey) (Douroucouli): RNASE2 (O18937)
- Aquarana catesbeiana (American bullfrog) (Rana catesbeiana): P14626
- Ateles geoffroyi (Black-handed spider monkey) (Geoffroy's spider monkey): RNASE1 (Q8SQ06)
- Axis porcinus (Hog deer): RNASE1 (P87351)
- Balaenoptera acutorostrata (Common minke whale) (Balaena rostrata): RNASE1 (P00673)
- Bison bison (American bison) (Bos bison): RNASE1 (P61824)
- Bos taurus (Bovine): RNASE1 (P61823), SRN (P00669)
- Boselaphus tragocamelus (Nilgai): RNASE1 (P07849)
- Bubalus bubalis (Domestic water buffalo): RNASE1 (P00657)
- Callithrix jacchus (White-tufted-ear marmoset) (Simia Jacchus): RNASE2 (Q8SPY2)
- Camelus bactrianus (Bactrian camel): RNASE1 (P67929)
- Camelus dromedarius (Dromedary) (Arabian camel): RNASE1 (P67928)
- Capra hircus (Goat): RNASE1 (P67926)
- Capreolus capreolus (European roe deer) (Cervus capreolus): RNASE1 (P00664)
- Cavia porcellus (Guinea pig): P00678, P00679
- Cephalophus silvicultor (Yellow-backed duiker): SRN (Q29539)
- Cervus elaphus (Red deer): RNASE1 (P00663)
- Chelonia mydas (Green sea-turtle) (Chelonia agassizi): P84844
- Chelydra serpentina (Snapping turtle) (Testudo serpentina): P04061
- Chinchilla chinchilla (Short-tailed chinchilla) (Chinchilla brevicaudata): RNASE1 (P00675)
- Chionomys nivalis (European snow vole) (Microtus nivalis): RNASE1 (Q9WUV3)
- Chlorocebus aethiops (Green monkey) (Cercopithecus aethiops): RNASE1 (P61821), RNASE2 (Q8SPY6)
- Choloepus hoffmanni (Hoffmann's two-fingered sloth): RNASE1 (P00685)
- Connochaetes taurinus (Blue wildebeest): RNASE1 (P00660)
- Cricetulus griseus (Chinese hamster) (Cricetulus barabensis griseus): RNASE1 (P24717)
- Dama dama (Fallow deer) (Cervus dama): RNASE1 (P00665)
- Damaliscus korrigum (Topi) (Damaliscus lunatus korrigum): RNASE1 (P00659)
- Equus caballus (Horse): RNASE1 (P00674)
- Eudorcas thomsonii (Thomson's gazelle) (Gazella thomsonii): RNASE1 (P07848)
- Galea musteloides (Common yellow-toothed cavy): RNASE1 (P00680)
- Gerbilliscus gambianus (Gambian gerbil) (Gerbilliscus kempi gambiana): RNASE1 (Q9WUX4)
- Gerbillus nigeriae (Nigerian gerbil): RNASE1 (Q9WUS2)
- Giraffa camelopardalis (Giraffe): RNASE1 (P00662), SRN (Q29535)
- Glis glis (Fat dormouse) (Myoxus glis): RNASE1 (Q9WUS1)
- Gorilla gorilla gorilla (Western lowland gorilla): RNASE1 (Q8SQ13), RNASE2 (P47782)
- Hippopotamus amphibius (Hippopotamus): RNASE1 (P00672)
- Homo sapiens (Human): RNASE1 (P07998), RNASE2 (P10153)
- Hydrochoerus hydrochaeris (Capybara) (Carpincho): RNASE1 (P00677)
- Hystrix cristata (North African crested porcupine): RNASE1 (P04060)
- Iguana iguana (Common iguana): P80287
- Lagothrix lagotricha (Brown woolly monkey) (Humboldt's woolly monkey): RNASE1 (Q8SQ05)
- Lemur catta (Ring-tailed lemur): RNASE1 (Q8SQ04)
- Leopoldamys edwardsi (Edwards's long-tailed giant rat): RNASE1 (Q9WUS3)
- Macaca fascicularis (Crab-eating macaque) (Cynomolgus monkey): RNASE2 (P47783)
- Macaca mulatta (Rhesus macaque): RNASE1 (Q8SPN5)
- Macaca nemestrina (Pig-tailed macaque): RNASE2 (Q8SPY5)
- Mesocricetus auratus (Golden hamster): RNASE1 (P00682)
- Miopithecus talapoin (Angolan talapoin) (Cercopithecus talapoin): RNASE1 (P61822)
- Mus musculus (Mouse): Rnase1 (P00683), Rnase2 (O35291), Rnase2b (O35292)
- Mus pahari (Indochinese shrew-like mouse) (Coelomys pahari): Rnase1 (Q9QYX3)
- Mus saxicola (Elliot's brown spiny mouse) (Rock-loving mouse): Rnase1 (Q9QYX2)
- Myocastor coypus (Coypu) (Mus coypus): RNASE1 (P00676)
- Myodes glareolus (Bank vole) (Clethrionomys glareolus): RNASE1 (Q9WUR4)
- Nannospalax ehrenbergi (Levantine blind mole-rat) (Nannospalax judaei): RNASE1 (P16414)
- Niviventer cremoriventer (Dark-tailed tree rat) (Sundaic arboreal niviventer): RNASE1 (Q9WUV4)
- Nomascus leucogenys (Northern white-cheeked gibbon) (Hylobates leucogenys): RNASE1 (Q8SQ11), RNASE2 (Q8SPY8)
- Notamacropus rufogriseus (Red-necked wallaby) (Macropus rufogriseus): B3EWJ0
- Odocoileus virginianus virginianus (Virginia white-tailed deer): RNASE1 (P19640)
- Ondatra zibethicus (Muskrat): RNASE1 (P00681)
- Oryx leucoryx (Arabian oryx) (Antilope leucoryx): rnase1 (Q29606)
- Osphranter rufus (Red kangaroo) (Macropus rufus): RNASE1 (P00686)
- Ovis aries (Sheep): RNASE1 (P67927)
- Pan troglodytes (Chimpanzee): RNASE1 (Q8SQ14), RNASE2 (P47785)
- Papio hamadryas (Hamadryas baboon): RNASE1 (Q8SQ09), RNASE2 (Q8SPY7)
- Peromyscus leucopus (White-footed mouse): RNASE1 (Q9WUV5)
- Pongo pygmaeus (Bornean orangutan): RNASE1 (Q8SQ12), RNASE2 (P47784)
- Proechimys guairae (Guaira spiny rat): RNASE1 (P04059)
- Pygathrix nemaeus (Red-shanked douc langur) (Simia nemaeus): RNASE1 (Q8SPN4), RNASE1B (Q8SPN3)
- Rangifer tarandus (Reindeer) (Cervus tarandus): RNASE1 (P00666)
- Rattus exulans (Polynesian rat) (Small spiny rice-field rat): Q8VD93, Q9WUX3, Q8VD92
- Rattus fuscipes (Bush rat): Q8VD91, Q8VD90
- Rattus norvegicus (Rat): Rnase1 (P00684), Rnase1d (Q8VD88), Q8VD89
- Rattus rattus (Black rat): Q8VD86, Q8VD87
- Rattus tiomanicus (Malayan field rat) (Rattus jalorensis): Q8VD84, Q8VD85
- Saguinus labiatus (Red-chested mustached tamarin): RNASE2 (Q8SPY3)
- Saguinus oedipus (Cotton-top tamarin) (Oedipomidas oedipus): RNASE1 (Q8SQ07), RNASE2 (P47786)
- Saiga tatarica (Saiga antelope): SRN (Q29538)
- Saimiri sciureus (Common squirrel monkey): RNASE1 (Q8SQ08), RNASE2 (Q8SPY4)
- Semnopithecus entellus (Northern plains gray langur) (Presbytis entellus): RNASE1 (P19644)
- Sundamys muelleri (Mueller's giant sunda rat): RNASE1 (Q8VD83)
- Sus scrofa (Pig): RNASE1 (P00671), RNASE2 (P80551), P15466
- Tragelaphus oryx (Eland) (Taurotragus oryx): RNASE1 (P00658)
- Uranomys ruddi (White-bellied brush-furred rat) (Rudd's mouse): RNASE1 (Q9WUX6)
